Relations of Homo sapiens CDH20 in Comparative Toxicogenomics Database, through Pathway Commons

CDH20 is affected by Tetrachlorobisphenol A [PMID 31326446]; aflatoxin B1 [PMID 27153756, 30157460]; aristolochic acid A [PMID 33212167]; benzo[a]pyrene [PMID 27901495]; benzo[e]pyrene [PMID 30157460]; bis(2-ethylhexyl) phthalate [PMID 31163220]; bisphenol A [PMID 31601247]; crocidolite asbestos [PMID 25757056]; ethylparaben [PMID 37690743]; fulvestrant [PMID 31601247]; iron dichloride [PMID 35984750]; methapyrilene [PMID 30157460]; paracetamol [PMID 26690555]; triclosan [PMID 30510588].